Lipid IV(A) biosynthesis in Caulobacter vibrioides (strain NA1000 / CB15N) (Caulobacter crescentus)

Class: Glycolipid biosynthesis

Sub-pathway: lipid IV(A) from (3R)-3-hydroxytetradecanoyl-[acyl-carrier-protein] and UDP-N-acetyl-alpha-D-glucosamine
Step 1 of 6: Acyl-[acyl-carrier-protein]--UDP-N-acetylglucosamine O-acyltransferase, gene lpxA (CCNA_01988), UniProt B8GWR1, EC 2.3.1.129
  a (3R)-hydroxyacyl-[ACP] + UDP-N-acetyl-alpha-D-glucosamine = a UDP-3-O-[(3R)-3-hydroxyacyl]-N-acetyl-alpha-D-glucosamine + holo-[ACP] [RHEA:67812]
  Location: Cytoplasm
  Function: Involved in the biosynthesis of lipid A, a phosphorylated glycolipid that anchors the lipopolysaccharide to the outer membrane of the cell.
  Evidence for the pathway: by sequence model
Step 6 of 6: Tetraacyldisaccharide 4'-kinase, gene lpxK (CCNA_00303), UniProt B8GYH3, EC 2.7.1.130
  a lipid A disaccharide + ATP = a lipid IVA + ADP + H(+) [RHEA:67840]
  Evidence for the pathway: by sequence model
